Relations of Homo sapiens SLC4A5 in HumanCyc, through Pathway Commons
These relations were computed from reaction records, so a cited paper may support only one of the underlying steps.

SLC4A5 catalyses a step that follows the step catalysed by ATP1A1 [PMID 11788353]; ATP1A2 [PMID 11788353]; ATP1A3 [PMID 11788353]; ATP1A4 [PMID 11788353]; ATP1B1 [PMID 11788353]; ATP1B2 [PMID 11788353]; ATP1B3 [PMID 11788353]; FXYD2 [PMID 11788353]; NKAIN1 [PMID 11788353]; NKAIN2 [PMID 11788353]; NKAIN3 [PMID 11788353]; NKAIN4 [PMID 11788353]; SLC24A2 [PMID 9235899, 9478004, 9651366, 9856482, 10347222, 10362779 and 10 more]; SLC24A3 [PMID 9235899, 9478004, 9651366, 9856482, 10347222, 10362779 and 10 more]; SLC24A4 [PMID 9235899, 9478004, 9651366, 9856482, 10347222, 10362779 and 10 more]; SLC24A5 [PMID 11788353]; SLC8A1 [PMID 1374913, 8021246, 9235899, 9651366, 10347222, 10362779 and 8 more]; SLC8A2 [PMID 1374913, 8021246, 9235899, 9651366, 10347222, 10362779 and 8 more].
SLC4A5 catalyses a step that precedes the step catalysed by ACACA [PMID 11788353, 20952656]; ACACB [PMID 11788353, 20952656]; ATP1A1 [PMID 11788353]; ATP1A2 [PMID 11788353]; ATP1A3 [PMID 11788353]; ATP1A4 [PMID 11788353]; ATP1B1 [PMID 11788353]; ATP1B2 [PMID 11788353]; ATP1B3 [PMID 11788353]; CA1 [PMID 11788353]; CA10 [PMID 11788353]; CA11 [PMID 11788353]; CA13 [PMID 11788353]; CA3 [PMID 11788353]; CA4 [PMID 1311094, 2111324, 7625839, 9054574, 9235899, 9336012 and 19 more]; CA5A [PMID 11788353]; CA5B [PMID 11788353]; CA5BP1 [PMID 11788353]; CA6 [PMID 1311094, 2111324, 7625839, 9054574, 9235899, 9336012 and 19 more]; CA7 [PMID 11788353]; CA8 [PMID 11788353]; CA9 [PMID 1311094, 2111324, 7625839, 9054574, 9235899, 9336012 and 19 more]; CAD [PMID 19472, 11788353]; CPS1 [PMID 6249820, 7248316, 11788353]; FXYD2 [PMID 11788353].
SLC4A5 catalyses a step that precedes the step catalysed by MCCC1 [PMID 11170888, 11788353]; MCCC2 [PMID 11170888, 11788353]; NKAIN1 [PMID 11788353]; NKAIN2 [PMID 11788353]; NKAIN3 [PMID 11788353]; NKAIN4 [PMID 11788353]; PCCA [PMID 8434582, 11788353]; PCCB [PMID 8434582, 11788353]; SLC24A2 [PMID 9235899, 9478004, 9651366, 9856482, 10347222, 10362779 and 10 more]; SLC24A3 [PMID 9235899, 9478004, 9651366, 9856482, 10347222, 10362779 and 10 more]; SLC24A4 [PMID 9235899, 9478004, 9651366, 9856482, 10347222, 10362779 and 12 more]; SLC24A5 [PMID 11788353]; SLC8A1 [PMID 1374913, 8021246, 9235899, 9651366, 10347222, 10362779 and 8 more]; SLC8A2 [PMID 1374913, 8021246, 9235899, 9651366, 10347222, 10362779 and 8 more].
SLC4A5 controls transport of the chemical hydrogencarbonate [PMID 9235899, 9651366, 10347222, 10362779, 10545938, 10978526 and 3 more]; sodium(1+) [PMID 9235899, 9651366, 10347222, 10362779, 10545938, 10978526 and 3 more].